Organism: Legionella pneumophila (strain Lens)

Member: Phosphatidylglycerol--prolipoprotein diacylglyceryl transferase, gene lgt (lpl2782), UniProt Q5WSU4, EC 2.5.1.145
  L-cysteinyl-[prolipoprotein] + a 1,2-diacyl-sn-glycero-3-phospho-(1'-sn-glycerol) = an S-1,2-diacyl-sn-glyceryl-L-cysteinyl-[prolipoprotein] + sn-glycerol 1-phosphate + H(+) [RHEA:56712]
  Location: Cell inner membrane; Multi-pass membrane protein
  Evidence for the pathway: by sequence model

Pathway: lipoprotein biosynthesis (diacylglyceryl transfer) (protein modification) in Legionella pneumophila (strain Lens).
